Organism: Homo sapiens

Regulation collected from pathway and interaction resources:
- GATA3 (Trans-acting T-cell-specific transcription factor GATA-3) induces transcription of [this gene product] [HTRI, HTRIdb, DoRothEA confidence D; PMID 19735555]
- Binding partners, no direction known: ZNF830 [HINT, IntAct, Lit-BM-17; PMID 33961781, 36092721, 22365833]

Intercellular roles and location: intracellular

Target: PPIL2
Identifier: Q13356
Protein name: RING-type E3 ubiquitin-protein ligase PPIL2